heme biosynthesis from uroporphyrinogen-III I (aerobic) (HEME-BIOSYNTHESIS-II)

Organism: Pseudomonas aeruginosa PAO1
Source: PAMDB

Proteins:
Uroporphyrinogen decarboxylase (hemE, PA5034); Ferrochelatase (hemH, PA4655); Coproporphyrinogen-III oxidase, aerobic (hemF, PA0024); Oxygen-independent coproporphyrinogen-III oxidase (hemN, PA1546); Oxygen-independent coproporphyrinogen-III oxidase-like protein yggW (yggW, PA0386)

Metabolites:
H2O; protoheme+IX; oxygen; protoporphyrinogen+IX; protoporphyrin+IX; hydrogen+peroxide; H+; uroporphyrinogen-III; coproporphyrinogen+III; CO2